PPIE (peptidylprolyl isomerase E)
Homo sapiens, CollecTRI2

Regulator class: candidate transcription cofactor
Content: signed links from curated resources and from text mining of abstracts (ExTRI2); counts in brackets are statements of an increase or a decrease

Activated targets (2):
- PPIF (peptidylprolyl isomerase F): ExTRI2; PMID 37947627
- RUNX2 (RUNX family transcription factor 2): ExTRI2 (2 up, 0 down); PMID 37947627

Repressed targets (7):
- CDKN1B (cyclin dependent kinase inhibitor 1B): ExTRI2; PMID 20677832
- HOXA9 (homeobox A9): ExTRI2 (0 up, 3 down); PMID 20677832, 20541251, 20460131
- HOXC8 (homeobox C8): ExTRI2 (0 up, 3 down); PMID 20677832, 20541251, 18676843
- KMT2A (lysine methyltransferase 2A): ExTRI2 (0 up, 3 down); PMID 37075125, 20460131, 33606679, 20602992, 18676843, 20541251
- MAPT (microtubule associated protein tau): ExTRI2; PMID 36305768
- MEIS1 (Meis homeobox 1): ExTRI2; PMID 20460131
- MYC (MYC proto-oncogene, bHLH transcription factor): ExTRI2; PMID 20677832

Targets with no sign in the literature, given a negative sign by the database's default rules (1):
- EGLN3 (egl-9 family hypoxia inducible factor 3): ExTRI2; PMID 20541251
